SPRY4
Type: protein
Organism: Homo sapiens
Identifier: Q9C004
Protein name: Protein sprouty homolog 4

Targets:
- SPRY4 down-regulates Cell_growth (phenotype) (indirect). PMID 20501643
- SPRY4 down-regulates Cell_invasion (phenotype) (indirect). PMID 20501643
- SPRY4 down-regulates Cell_migration (phenotype) (indirect). PMID 20501643
- SPRY4 down-regulates Epithelial-mesenchymal_transition (phenotype) (indirect). PMID 20501643
- SPRY4 down-regulates the activity of MMP9 (indirect). PMID 20501643
- SPRY4 down-regulates Metastasis (phenotype) (indirect). PMID 20501643
- SPRY4 down-regulates the activity of RAF1 by binding. PMID 12717443
- SPRY4 down-regulates the activity of TESK1 by binding. PMID 15584898
- SPRY4 increases the expression of CD82 by transcriptional regulation (indirect). PMID 20501643
- SPRY4 increases the expression of CDKN1A by transcriptional regulation (indirect). PMID 20501643
- SPRY4 increases the expression of TIMP1 by transcriptional regulation (indirect). PMID 20501643
- SPRY4 increases the expression of TP53 by transcriptional regulation (indirect). PMID 20501643